# O-Acyltropine
KEGG compound C02089

Properties
  Formula: C9H14NO2R

Reactions
  Acyl-CoA + Tropine <=> CoA + O-Acyltropine (R08712, EC 2.3.1.185)

Comment
  Generic compound in reaction hierarchy

Cross-references
  PubChem: 5174
